Caption: Schematic representation of different metabolic reactions and pathways contributing to oleagenicity in Rhodococcus. The enzymes and regulators (circles) mentioned in this article are in green. The enzymes that exhibit redundancy are underlined. The orange boxes indicate the precursors needed for the synthesis of triglycerides, while the yellow circles represent reserve compounds. The activator and inhibitory metabolites for the ADP-Glc PPase activity are marked with green and red dots, respectively. Lightning bolts indicate the existence of an external input that activates a regulatory protein. The red boxes indicate the main knowledge gaps that need to be investigated to get a better integral understanding of oleagenicity in rhodococci. Abbreviations: ED, Entner-Doudoroff pathway; PP, pentose phosphate pathway; FAS, fatty acid biosynthesis; TCA, tricarboxylic acid cycle; TAG, triacylglycerols; ADP-Glc PPase, ADP-glucose pyrophosphorylase; Zwf, NADP+-dependent glucose-6-phosphate dehydrogenase; NADP+-ICDH, NADP+-dependent isocitrate dehydrogenase; ME, malic enzyme; TadD, nonphosphorylating glyceraldehyde-3-phosphate dehydrogenase; SSDH, NADP+-dependent succinate-semialdehyde dehydrogenases; PPC, phosphoenolpyruvate carboxylase; PYC, pyruvate carboxylase; GlpD, flavin adenine dinucleotide (FAD)-dependent glycerol-3-phosphate dehydrogenase; GpsA, NADP+-dependent glycerol-3-phosphate dehydrogenase; GPAT, glycerol-3-phosphate acyltransferase; AGPAT, acylglycerophosphate acyltransferase; PAP, phosphatidic acid phosphatase enzyme; DGAT, diacylglycerol acyltransferase; GlnR, nitrogen-sensing regulatory protein; NlpR, nitrogen lipid regulator.
Paper: Insights into the Metabolism of Oleaginous Rhodococcus spp. Héctor M. Alvarez, et al. Appl Environ Microbiol. 2019 Sep 15;85(18):e00498-19. PMC6715851, F1
Pathway figure: Different metabolic reactions and pathways contributing to oleagenicity in Rhodococcus
